Gene cluster studied by experiment.
Organism: uncultured bacterium
Genome: LT674127, 155-35766
Loci: SIP56367.1-SIP56395.1
Evidence: fosmid library screen, enzyme activity assay, thin layer chromatography
PMID: 28091525

Genes in order:

SIP56367.1, 156-437 (-): hypothetical protein
SIP56368.1, 622-1908 (+): signal transduction protein, Aminotran_1_2
SIP56369.1, 1931-2995 (+): tRNA-specific 2-thiouridylase MnmA
SIP56370.1, 2986-3648 (-): transcription factor, GerE
SIP56371.1, 3739-4329 (-): hypothetical protein
SIP56372.1, 4396-5832 (-): transporter, TC 2.A.35.1.6
SIP56373.1, 6001-7176 (-): transporter, TC 2.A.1.36.3
SIP56374.1, 7584-9284 (+): transcription factor, HTH_AraC,HTH_AraC,DBD-SUPERFAMILY + 0036286,DBD-SUPERFAMILY + 0035607
SIP56375.1, 9449-10843 (-): tRNA modification GTPase MnmE
SIP56376.1, 11123-12001 (-): Purine nucleoside phosphorylase DeoD-type
SIP56377.1, 12096-13097 (-): SigmaW regulon antibacterial
SIP56378.1, 13149-13619 (-): hypothetical protein
SIP56379.1, 13628-15058 (-): signal transduction protein, TPR_2
SIP56380.1, 15225-15974 (+): tRNA 2-thiocytidine biosynthesis protein TtcA
SIP56381.1, 15996-16364 (+): transporter, TC 2.A.7.34.3
SIP56382.1, 16386-17402 (-): Thiamine biosynthesis lipoprotein ApbE precursor
SIP56383.1, 17429-18007 (-): transporter, TC 2.A.107.1.2
SIP56384.1, 18015-18797 (-): hypothetical protein
SIP56385.1, 18751-19236 (-): hypothetical protein
SIP56386.1, 19239-20192 (-): CAZyme, GT2
SIP56387.1, 20248-20793 (-): hypothetical protein
SIP56388.1, 21490-24441 (+): transcription factor, GerE
SIP56389.1, 24732-27884 (+): transporter, TC 1.B.14.6.1
SIP56390.1, 27903-29498 (+): SusD family protein
SIP56391.1, 29572-29781 (+): hypothetical protein
SIP56392.1, 29867-30811 (+): CAZyme, GH16_3
SIP56393.1, 30901-32193 (+): CAZyme, GH158
SIP56394.1, 32205-34448 (+): CAZyme, GH3
SIP56395.1, 34552-35766 (-): Enolase

Name of this entry: xylan degradation locus of uncultured bacterium (PUL0337).